EC 4.2.1.108: ectoine synthase (BRENDA) (part 2 of 2)

Protein in Virgibacillus salexigens: formerly Bacillus salexigens, strain DSM 11438 [Kuhlmann 2002]
Natural substrates and products in Virgibacillus salexigens: 4-N-acetyl-L-2,4-diaminobutanoate -> L-ectoine + H2O (final step in L-ectoine biosynthesis, L-ectoine acts as an osmoprotectant) [Kuhlmann 2002]; phylogenetic analysis [Kuhlmann 2002]
Substrates and products in Virgibacillus salexigens: 4-N-acetyl-L-2,4-diaminobutanoate -> L-ectoine + H2O (i.e. 1,4,5,6-tetrahydro-2-methyl-4-pyrimidine carboxylic acid; product: NMR product identification) [Kuhlmann 2002]
Activators (+) in Virgibacillus salexigens: high osmolarity induces the enzyme expression, requirements [Kuhlmann 2002]

Protein in Sphingopyxis alaskensis DSM 13593 / LMG 18877 / RB2256: ectC (Q1GNW6) (i.e. Sphingomonas alaskensis) [Kobus 2015, Widderich 2016]
Natural substrates and products in Sphingopyxis alaskensis DSM 13593 / LMG 18877 / RB2256: (2S)-4-acetamido-2-aminobutanoate -> L-ectoine + H2O [Kobus 2015, Widderich 2016]
Substrates and products in Sphingopyxis alaskensis DSM 13593 / LMG 18877 / RB2256: (2S)-4-acetamido-2-aminobutanoate -> L-ectoine + H2O (i.e. N-gamma-acetyl-L-2,4-diaminobutanoate) [Widderich 2016]; EctC not only effectively converts its natural substrate N-gamma-acetyl-L-2,4-diaminobutyric acid into ectoine through a cyclocondensation reaction, but it can also use the isomer N-alpha-acetyl-L-2,4-diaminobutyric acid as its substrate, albeit with substantially reduced catalytic efficiency [Widderich 2016]; N-alpha-acetyl-L-2,4-diaminobutanoate -> L-ectoine + H2O [Widderich 2016]

Protein in Halalkalibacterium halodurans TCJAR021: ectC (A5A5G3) [Rajan 2008a]; ectC (A5A5G3) (the ectABC gene cluster expressed in Escherichia coli M15 (pREP4)) [Rajan 2008b]
Natural substrates and products in Halalkalibacterium halodurans TCJAR021: N4-acetyl-L-2,4-diaminobutyrate -> 2-methyl-1,4,5,6-tetrahydropyrimidine-4-carboxylic acid + H2O [Rajan 2008a, Rajan 2008b]; N4-acetyl-L-2,4-diaminobutyrate -> L-ectoine + H2O [Rajan 2008a, Rajan 2008b]

Protein in Methylarcula marina: ectC (D2KPJ4) (gene ectC) [Reshetnikov 2011]
Function in Methylarcula marina: metabolism (the enzyme is involved in ectoine biosynthesis) [Reshetnikov 2011]
Cloning in Methylarcula marina: gene ectC, DNA and amino acid sequence determination and analysis, phylogenetic analysis and genetic organization [Reshetnikov 2011]

Protein in Methylobacter marinus: ectC (B2CKR7) (gene ectC) [Reshetnikov 2011]
Function in Methylobacter marinus: metabolism (the enzyme is involved in ectoine biosynthesis) [Reshetnikov 2011]
Cloning in Methylobacter marinus: gene ectC, DNA and amino acid sequence determination and analysis, phylogenetic analysis and genetic organization [Reshetnikov 2011]

Protein in Methylophaga alcalica: ectC (A9YZY2) (gene ectC) [Reshetnikov 2011]
Function in Methylophaga alcalica: metabolism (the enzyme is involved in ectoine biosynthesis) [Reshetnikov 2011]
Cloning in Methylophaga alcalica: gene ectC, DNA and amino acid sequence determination and analysis, phylogenetic analysis and genetic organization [Reshetnikov 2011]

Protein in Methylophaga thalassica: ectC (A9YZX7) (gene ectC) [Reshetnikov 2011]
Function in Methylophaga thalassica: metabolism (the enzyme is involved in ectoine biosynthesis) [Reshetnikov 2011]
Cloning in Methylophaga thalassica: gene ectC, DNA and amino acid sequence determination and analysis, phylogenetic analysis and genetic organization [Reshetnikov 2011]

Protein in Methylotuvimicrobium kenyense: ectC (Q307N7) (gene ectC) [Reshetnikov 2011]
Function in Methylotuvimicrobium kenyense: metabolism (the enzyme is involved in ectoine biosynthesis) [Reshetnikov 2011]
Cloning in Methylotuvimicrobium kenyense: gene ectC, DNA and amino acid sequence determination and analysis, phylogenetic analysis and genetic organization [Reshetnikov 2011]

Natural substrates and products in Halomonas elongata OUT300318: 4-N-acetyl-L-2,4-diaminobutanoate -> L-ectoine + H2O (final step in L-ectoine biosynthesis, pathway overview) [Ono 1999]
Substrates and products in Halomonas elongata OUT300318: 4-N-acetyl-L-2,4-diaminobutanoate -> L-ectoine + H2O (i.e. 1,4,5,6-tetrahydro-2-methyl-4-pyrimidine carboxylic acid, circularization, L-ectoine as an effective osmoprotectant, the enzyme shows absolute substrate specificity, reversibility of the reaction is not detected but might be below detection range) [Ono 1999]

Protein in no activity in Aneurinibacillus aneurinilyticus / no activity in Aneurinibacillus aneurinilyticus DSM 5562: formerly Bacillus aneurinilyticus [Kuhlmann 2002]

Protein in no activity in Bacillus cereus / no activity in Bacillus cereus DSM 31: strain DSM31 [Kuhlmann 2002]

Protein in no activity in Bacillus circulans: strain DSM 9 [Kuhlmann 2002]

Protein in no activity in Bacillus licheniformis: strain DSM 13 [Kuhlmann 2002]

Protein in no activity in Bacillus megaterium: strain DSM 32 [Kuhlmann 2002]

Protein in no activity in Bacillus subtilis / no activity in Bacillus subtilis JH642: studied in [Kuhlmann 2002]

Protein in no activity in Bacillus thuringiensis: strain DSM 2046 [Kuhlmann 2002]

Protein in no activity in Paenibacillus polymyxa: strain DSM 36 [Kuhlmann 2002]

Protein in no activity in Nicotiana tabacum: studied in [Nakayama 2000]

Protein in Methylarcula marina ML1: ectC (D2KPJ4) (gene ectC) [Reshetnikov 2011]

Protein in Methylobacter marinus 7C: ectC (B2CKR7) (gene ectC) [Reshetnikov 2011]

Protein in Methylophaga alcalica M8: ectC (A9YZY2) (gene ectC) [Reshetnikov 2011]

Protein in Methylophaga thalassica ATCC 33146: ectC (A9YZX7) (gene ectC) [Reshetnikov 2011]

Protein in Methylotuvimicrobium alcaliphilum ML1: ectC (B2CKS1) (i.e. Methylobacter alcaliphilus, gene ectC) [Reshetnikov 2011]

Protein in Methylotuvimicrobium kenyense AMO1: ectC (Q307N7) (gene ectC) [Reshetnikov 2011]

Protein in Alkalihalobacillus clausii NIOT-DSB04: studied in [Anburajan 2019]

References:
[Ono 1999] Ono, H.; Sawada, K.; Khunajakr, N.; Tao, T.; Yamamoto, M.; Hiramoto, M.; Shinmyo, A.; Takano, M.; Murooka, Y. Characterization of biosynthetic enzymes for ectoine as a compatible solute in a moderately halophilic eubacterium, Halomonas elongata (1999), J. Bacteriol., 181, 91-99.
[Kuhlmann 2002] Kuhlmann, A.U.; Bremer, E. Osmotically regulated synthesis of the compatible solute ectoine in Bacillus pasteurii and related Bacillus spp. (2002), Appl. Environ. Microbiol., 68, 772-783.
[Nakayama 2000] Nakayama, H.; Yoshida, K.; Ono, H.; Murooka, Y.; Shinmyo, A. Ectoine, the compatible solute of Halomonas elongata, confers hyperosmotic tolerance in cultured tobacco cells (2000), Plant Physiol., 122, 1239-1247.
[Rajan 2008a] Rajan, L.A.; Joseph, T.C.; Thampuran, N.; James, R.; Chinnusamy, V.; Bansal, K.C. Characterization and phylogenetic analysis of ectoine biosynthesis genes from Bacillus halodurans (2008), Arch. Microbiol., 190, 481-487.
[Rajan 2008b] Rajan, L.A.; Joseph, T.C.; Thampuran, N.; James, R.; Kumar, K.A.; Viswanathan, C.; Bansal, K.C. Cloning and heterologous expression of ectoine biosynthesis genes from Bacillus halodurans in Escherichia coli (2008), Biotechnol. Lett., 30, 1403-1407.
[Reshetnikov 2011] Reshetnikov, A.S.; Khmelenina, V.N.; Mustakhimov, I.I.; Kalyuzhnaya, M.; Lidstrom, M.; Trotsenko, Y.A. Diversity and phylogeny of the ectoine biosynthesis genes in aerobic, moderately halophilic methylotrophic bacteria (2011), Extremophiles, 15, 653-663.
[Kobus 2015] Kobus, S.; Widderich, N.; Hoeppner, A.; Bremer, E.; Smits, S. Overproduction, crystallization and X-ray diffraction data analysis of ectoine synthase from the cold-adapted marine bacterium Sphingopyxis alaskensis (2015), Acta Crystallogr. Sect. F, 71, 1027-1032 .
[Widderich 2016] Widderich, N.; Kobus, S.; Hoeppner, A.; Riclea, R.; Seubert, A.; Dickschat, J.S.; Heider, J.; Smits, S.H.; Bremer, E. Biochemistry and crystal structure of ectoine synthase a metal-containing member of the cupin superfamily (2016), PLoS ONE, 11, e0151285 .
[Anburajan 2019] Anburajan, L.; Meena, B.; Vinithkumar, N.; Kirubagaran, R.; Dharani, G. Functional characterization of a major compatible solute in Deep Sea halophilic eubacteria of active volcanic Barren Island, Andaman and Nicobar Islands, India (2019), Infect. Genet. Evol., 73, 261-265 .